MNXR176501: RXN-12793.c

Reaction: malonyl-CoA (MNXM1106093) + (9Z,12Z,15Z)-octadecatrienoate (MNXM1108303) = (11Z,14Z,17Z)-eicosatrienoate (MNXM1108488) + CO2 (MNXM13) + CoA (MNXM727276) + H2O (WATER)
Not balanced or not checked.
Compounds:
- malonyl-CoA (MNXM1106093; chebi:57384), C24H33N7O19P3S, charge -5, SMILES CC(C)(COP(=O)([O-])OP(=O)([O-])OC[C@H]1O[C@@H](N2C=NC3=C2N=CN=C3N)[C@H](O)[C@@H]1OP(=O)([O-])[O-])[C@@H](O)C(=O)NCCC(=O)NCCSC(=O)CC(=O)[O-]
- (9Z,12Z,15Z)-octadecatrienoate (MNXM1108303; chebi:32387), C18H29O2, charge -1, SMILES CC/C=C\C/C=C\C/C=C\CCCCCCCC(=O)[O-]
- (11Z,14Z,17Z)-eicosatrienoate (MNXM1108488; chebi:77223), C20H33O2, charge -1, SMILES CC/C=C\C/C=C\C/C=C\CCCCCCCCCC(=O)[O-]
- CO2 (MNXM13; chebi:16526), CO2, charge 0, SMILES O=C=O
- CoA (MNXM727276; chebi:57287), C21H32N7O16P3S, charge -4, SMILES CC(C)(COP(=O)([O-])OP(=O)([O-])OC[C@H]1O[C@@H](N2C=NC3=C2N=CN=C3N)[C@H](O)[C@@H]1OP(=O)([O-])[O-])[C@@H](O)C(=O)NCCC(=O)NCCS
- H2O (WATER; mnx:WATER), H2O, charge 0, SMILES [H]O[H]

The same reaction in each source database:
- ModelSEED rxn23186 (RXN-12793.c): 5 H+ + Malonyl-CoA + Linolenate = H2O + CoA + CO2 + ETA
